# L-Arabinono-1,5-lactone
KEGG compound C05405

## Properties
  Formula: C5H8O5
  Exact mass: 148.0372
  Mol weight: 148.11

## Cross-references
  PubChem: 7772
  ChEBI: 6177
  NIKKAJI: J2.364.988H
